ModelSEED biochemistry: EC 2.4.2 (part 2 of 2)

189 reactions.

CO2 + PPi + Nicotinate ribonucleotide <=> 2 H+ + PRPP + Quinolinate
  Nicotinate-nucleotide pyrophosphorylase [carboxylating], rxn30194; EC 2.4.2.19; KEGG R03348; MetaCyc QUINOPRIBOTRANS-RXN; BiGG NNDPR, NNDPRm, QPT1_1, QPT1_2; Rhea 12733, 12734, 12735, 12736; also called (carboxylating); NAD+ pyrophosphorylase; Nicotinate-nucleotide:pyrophosphate phosphoribosyltransferase; Nicotinate-nucleotide:pyrophosphate phosphoribosyltransferase (carboxylating); obsolete duplicate of rxn02402, rxn20663
PPi + 2,4-Dioxotetrahydropyrimidine D-ribonucleotide <=> PRPP + 2,4-Dioxotetrahydropyrimidine
  2,4-Dioxotetrahydropyrimidine-nucleotide:pyrophosphate phospho-alpha-D-ribosyltransferase, rxn03019; EC 2.4.2.20; KEGG R04346; MetaCyc 2.4.2.20-RXN; also called 2,4-Dioxotetrahydropyrimidine-nucleotide:pyrophosphate; 2,4-dioxotetrahydropyrimidine-D-ribonucleotide:diphosphate phospho-alpha-D-ribosyltransferase; 2,4-dioxotetrahydropyrimidine-nucleotide:diphosphate phospho-alpha-D-ribosyltransferase; dioxotetrahydropyrimidine phosphoribosyl transferase
PPi + 2,4-Dioxotetrahydropyrimidine D-ribonucleotide <=> PRPP + Hydrouracil
  2,4-Dioxotetrahydropyrimidine-nucleotide:pyrophosphatephospho-alpha-D-ribosyltransferase, rxn14288; EC 2.4.2.20; KEGG R04346; MetaCyc 2.4.2.20-RXN; Rhea 10232, 10233, 10234, 10235
Nicotinate ribonucleotide + Dimethylbenzimidazole <=> H+ + Niacin + alpha-Ribazole 5'-phosphate
  Nicotinate-nucleotide:dimethylbenzimidazole phospho-D-ribosyltransferase, rxn02897; EC 2.4.2.21; KEGG R04148; MetaCyc DMBPPRIBOSYLTRANS-RXN; BiGG NNDMBRT; Rhea 11196, 11197, 11198, 11199; also called CobT; Nicotinate-nucleotide dimethylbenzimidazole phosphoribosyltransferase; Nicotinate-nucleotide:dimethylbenzimidazole; nicotinate mononucleotide (NaMN):5,6-dimethylbenzimidazole phosphoribosyltransferase
Nicotinate ribonucleotide + Dimethylbenzimidazole <=> H+ + Niacin + alpha-Ribazole 5'-phosphate
  DMBPPRIBOSYLTRANS-RXN.e, rxn38087; EC 2.4.2.21; KEGG R04148; MetaCyc DMBPPRIBOSYLTRANS-RXN; BiGG NNDMBRT; Rhea 11196, 11197, 11198, 11199; also called CobT; Nicotinate-nucleotide dimethylbenzimidazole phosphoribosyltransferase; Nicotinate-nucleotide:dimethylbenzimidazole; Nicotinate-nucleotide:dimethylbenzimidazole phospho-D-ribosyltransferase; obsolete duplicate of rxn02897
PPi + GMP <=> PRPP + Guanine
  GMP:diphosphate 5-phospho-alpha-D-ribosyltransferase, rxn00915; EC 2.4.2.22, 2.4.2.7, 2.4.2.8; dG'0 7.1 +/- 0.0 kcal/mol (openTECR); KEGG R01229; MetaCyc GUANPRIBOSYLTRAN-RXN; BiGG GUAPRT, GUAPRTr, HPT1_2; Rhea 25424, 25425, 25426, 25427; also called GMP:pyrophosphate phosphoribosyltransferase; diphosphate 5-phospho-alpha-D-ribosyltransferase; guanine phosphoribosyltransferase; guaninephosphoribosyltransferase
PPi + XMP <=> PRPP + XAN
  XMP:pyrophosphate phosphoribosyltransferase, rxn01544; EC 2.4.2.22, 2.4.2.8; dG'0 6.4 +/- 0.6 kcal/mol (eQuilibrator); KEGG R02142; MetaCyc XANPRIBOSYLTRAN-RXN; BiGG XPPT, XPT1; Rhea 10800, 10801, 10802, 10803; also called 5-phospho-alpha-D-ribose-1-diphosphate:xanthine phospho-D-ribosyltransferase; 9-(5-phospho-beta-D-ribosyl)xanthine:diphosphate 5-phospho-alpha-D-ribosyltransferase; XMP pyrophosphorylase; XMP:diphosphate 5-phospho-alpha-D-ribosyltransferase
PRPP + Guanine <=> PPi + GMP
  diphosphate 5-phospho-alpha-D-ribosyltransferase, rxn32380; EC 2.4.2.22, 2.4.2.7, 2.4.2.8; dG'0 -7.1 +/- 0.0 kcal/mol (openTECR); KEGG R01229; MetaCyc GUANPRIBOSYLTRAN-RXN; BiGG GUAPRT, GUAPRTr, HPT1_2; Rhea 25424, 25425, 25426, 25427; also called GMP:diphosphate 5-phospho-alpha-D-ribosyltransferase; GMP:pyrophosphate phosphoribosyltransferase; guanine phosphoribosyltransferase; guaninephosphoribosyltransferase; obsolete duplicate of rxn00915, rxn32382, rxn32383, rxn32385, rxn32386
PRPP + Guanine <=> PPi + GMP
  diphosphate 5-phospho-alpha-D-ribosyltransferase, rxn32382; EC 2.4.2.22, 2.4.2.7, 2.4.2.8; dG'0 -7.1 +/- 0.0 kcal/mol (openTECR); KEGG R01229; MetaCyc GUANPRIBOSYLTRAN-RXN; BiGG GUAPRT, GUAPRTr, HPT1_2; Rhea 25424, 25425, 25426, 25427; also called GMP:diphosphate 5-phospho-alpha-D-ribosyltransferase; GMP:pyrophosphate phosphoribosyltransferase; guanine phosphoribosyltransferase; guaninephosphoribosyltransferase; obsolete duplicate of rxn00915, rxn32380, rxn32383, rxn32385, rxn32386
PRPP + Guanine <=> PPi + GMP
  diphosphate 5-phospho-alpha-D-ribosyltransferase, rxn32383; EC 2.4.2.22, 2.4.2.7, 2.4.2.8; dG'0 -7.1 +/- 0.0 kcal/mol (openTECR); KEGG R01229; MetaCyc GUANPRIBOSYLTRAN-RXN; BiGG GUAPRT, GUAPRTr, HPT1_2; Rhea 25424, 25425, 25426, 25427; also called GMP:diphosphate 5-phospho-alpha-D-ribosyltransferase; GMP:pyrophosphate phosphoribosyltransferase; guanine phosphoribosyltransferase; guaninephosphoribosyltransferase; obsolete duplicate of rxn00915, rxn32380, rxn32382, rxn32385, rxn32386
PRPP + Guanine <=> PPi + GMP
  diphosphate 5-phospho-alpha-D-ribosyltransferase, rxn32385; EC 2.4.2.22, 2.4.2.7, 2.4.2.8; dG'0 -7.1 +/- 0.0 kcal/mol (openTECR); KEGG R01229; MetaCyc GUANPRIBOSYLTRAN-RXN; BiGG GUAPRT, GUAPRTr, HPT1_2; Rhea 25424, 25425, 25426, 25427; also called GMP:diphosphate 5-phospho-alpha-D-ribosyltransferase; GMP:pyrophosphate phosphoribosyltransferase; guanine phosphoribosyltransferase; guaninephosphoribosyltransferase; obsolete duplicate of rxn00915, rxn32380, rxn32382, rxn32383, rxn32386
PRPP + Guanine <=> PPi + GMP
  diphosphate 5-phospho-alpha-D-ribosyltransferase, rxn32386; EC 2.4.2.22, 2.4.2.7, 2.4.2.8; dG'0 -7.1 +/- 0.0 kcal/mol (openTECR); KEGG R01229; MetaCyc GUANPRIBOSYLTRAN-RXN; BiGG GUAPRT, GUAPRTr, HPT1_2; Rhea 25424, 25425, 25426, 25427; also called GMP:diphosphate 5-phospho-alpha-D-ribosyltransferase; GMP:pyrophosphate phosphoribosyltransferase; guanine phosphoribosyltransferase; guaninephosphoribosyltransferase; obsolete duplicate of rxn00915, rxn32380, rxn32382, rxn32383, rxn32385
PRPP + XAN <=> PPi + XMP
  XMP:pyrophosphate phosphoribosyltransferase, rxn33365; EC 2.4.2.22, 2.4.2.8; dG'0 -6.4 +/- 0.6 kcal/mol (eQuilibrator); KEGG R02142; MetaCyc XANPRIBOSYLTRAN-RXN; BiGG XPPT, XPT1; Rhea 10800, 10801, 10802, 10803; also called 5-phospho-alpha-D-ribose-1-diphosphate:xanthine phospho-D-ribosyltransferase; 9-(5-phospho-beta-D-ribosyl)xanthine:diphosphate 5-phospho-alpha-D-ribosyltransferase; XMP pyrophosphorylase; XMP:diphosphate 5-phospho-alpha-D-ribosyltransferase; obsolete duplicate of rxn01544
UDP => UDP-xylose
  UDP-D-xylose:1,4-beta-D-xylan 4-beta-D-xylosyltransferase, rxn06535; EC 2.4.2.24; KEGG R03928; MetaCyc RXN-9104; Rhea 15289, 15290, 15291, 15292; also called 1,4-beta-D-xylan synthase; 1,4-beta-xylan synthase; UDP-D-xylose:(1->4)-beta-D-xylan 4-beta-D-xylosyltransferase; uridine diphosphoxylose-1,4-beta-xylan xylosyltransferase; not balanced as written (MI:C:-5/H:-9/O:-4|CI:-1)
UDP-xylose <=> UDP + 1,4-beta-D-Xylan
  R06083, rxn15581; EC 2.4.2.24; KEGG R06083; not balanced as written (MI:H:-1/R:2|CI:-1)
UDP => UDP-xylose
  1,4-beta-xylan synthase, rxn25375; EC 2.4.2.24; KEGG R03928; MetaCyc RXN-9104; Rhea 15289, 15290, 15291, 15292; also called 1,4-beta-D-xylan synthase; UDP-D-xylose:(1->4)-beta-D-xylan 4-beta-D-xylosyltransferase; UDP-D-xylose:1,4-beta-D-xylan 4-beta-D-xylosyltransferase; uridine diphosphoxylose-1,4-beta-xylan xylosyltransferase; not balanced as written (MI:C:-5/H:-9/O:-4|CI:-1); obsolete duplicate of rxn06535, rxn38471
UDP => UDP-xylose
  RXN-9104.e, rxn38471; EC 2.4.2.24; KEGG R03928; MetaCyc RXN-9104; Rhea 15289, 15290, 15291, 15292; also called 1,4-beta-D-xylan synthase; 1,4-beta-xylan synthase; UDP-D-xylose:(1->4)-beta-D-xylan 4-beta-D-xylosyltransferase; UDP-D-xylose:1,4-beta-D-xylan 4-beta-D-xylosyltransferase; not balanced as written (MI:C:-5/H:-9/O:-4|CI:-1); obsolete duplicate of rxn06535, rxn25375
UDP-apiose + Cosmetin <=> UDP + Apiin
  UDP-apiose:apigenin 7-O-beta-D-glucoside 2''-O-beta-D-apiofuranosyltransferase, rxn03120; EC 2.4.2.25; KEGG R04526; MetaCyc FLAVONE-APIOSYLTRANSFERASE-RXN; Rhea 19153, 19154, 19155, 19156; also called 2''-O-beta-D-apiofuranosyltransferase; UDP-apiose:5,4'-dihydroxyflavone 7-O-beta-D-glucoside 2''-O-beta-D-apiofuranosyltransferase; UDP-apiose:7-O-(beta-D-glucosyl)-flavone apiosyltransferase; UDP-apiose:apigenin 7-O-beta-D-glucoside
UDP-xylose + Core-Protein-L-Serine <=> UDP + H+ + Core-Protein-L-Ser-Xyl
  UDP-D-xylose:core protein xylosyltransferase, rxn17619; EC 2.4.2.26; MetaCyc 2.4.2.26-RXN; also called UDP-D-xylose:core protein beta-D-xylosyltransferase; UDP-D-xylose:protein beta-D-xylosyltransferase; UDP-D-xylose:proteoglycan core protein beta-D-xylosyltransferase; UDP-xylose-core protein beta-D-xylosyltransferase
UDP-xylose + Core-Protein-L-Serine <=> UDP + H+ + Core-Protein-L-Ser-Xyl
  UDP-D-xylose:core protein xylosyltransferase, rxn17620; EC 2.4.2.26; MetaCyc 2.4.2.26-RXN; also called UDP-D-xylose:core protein beta-D-xylosyltransferase; UDP-D-xylose:protein beta-D-xylosyltransferase; UDP-D-xylose:proteoglycan core protein beta-D-xylosyltransferase; UDP-xylose-core protein beta-D-xylosyltransferase; obsolete duplicate of rxn17619
UDP-xylose + Protein-L-serines <=> UDP + H+ + Core-Protein-L-Ser-Xyl
  unnamed reaction, rxn47722; EC 2.4.2.26; MetaCyc 2.4.2.26-RXN
Streptidine 6-phosphate + dTDP-L-dihydrostreptose <=> H+ + dTDP + O-1,4-alpha-L-Dihydrostreptosyl-streptidine 6-phosphate
  dTDP-L-dihydrostreptose:streptidine-6-phosphate dihydrostreptosyltransferase, rxn02947; EC 2.4.2.27; KEGG R04222; MetaCyc 2.4.2.27-RXN; also called dTDP-L-dihydrostreptose:streptidine-6-phosphate; dTDP-dihydrostreptose-streptidine-6-phosphate dihydrostreptosyltransferase; dihydrostreptosyltransferase; thymidine diphosphodihydrostreptose-streptidine 6-phosphate dihydrostreptosyltransferase
Phosphate + 5-Methylthioadenosine <=> Adenine + methylthioribose-1-phosphate
  S-methyl-5'-thioadenosine:phosphate S-methyl-5-thio-alpha-D-ribosyl-transferase, rxn01022; EC 2.4.2.28; dG'0 2.6 +/- 0.0 kcal/mol (openTECR); KEGG R01402; MetaCyc 5-METHYLTHIOADENOSINE-PHOSPHORYLASE-RXN; Rhea 11852, 11853, 11854, 11855; also called 5'-Methylthioadenosine:orthophosphate; 5'-deoxy-5'-methylthioadenosine phosphorylase; 5'-methylthioadenosine nucleosidase; 5'-methylthioadenosine:phosphate methylthio-D-ribosyl-transferase
Base Q + tRNA guanine <=> Guanine + tRNA queuine
  tRNA-guanine:queuine tRNA-ribosyltransferase, rxn06485; EC 2.4.2.29; KEGG R03789; also called tRNA-guanosine34:queuine tRNA-D-ribosyltransferase
Base Q + Guanine34-in-tRNA-with-GUN-anticodon <=> Guanine + tRNAs-with-queuosine
  Q-insertase, rxn20660; EC 2.4.2.29; MetaCyc QUEUOSINE-TRNA-RIBOSYLTRANSFERASE-RXN; also called TGT; [tRNA]-guanine:queuine tRNA-D-ribosyltransferase; guanine insertion enzyme; guanine, queuine-tRNA transglycosylase
7-Aminomethyl-7-carbaguanine + Guanine34-in-tRNA-with-GUN-anticodon <=> Guanine + tRNA-with-7-aminomethyl-7-deazaguanine
  Q-insertase, rxn25987; EC 2.4.2.29; MetaCyc RXN0-1321; also called TGT; [tRNA]-guanine:queuine tRNA-D-ribosyltransferase; guanine insertion enzyme; guanine, queuine-tRNA transglycosylase
Base Q + 16S-rRNA-guanine-1207 <=> Guanine + tRNAs-Asp-with-queuosine
  unnamed reaction, rxn42771; EC 2.4.2.29; MetaCyc QUEUOSINE-TRNA-RIBOSYLTRANSFERASE-RXN
H+ + Nicotinamide => NAD
  NAD+:poly(adenosine diphosphate D-ribose)ADP-D-ribosyltransferase, rxn06612; EC 2.4.2.30; KEGG R04176; MetaCyc NAD+-ADP-RIBOSYLTRANSFERASE-RXN; also called ADP-ribosyltransferase (polymerizing); NAD ADP-ribosyltransferase; NAD+ ADP-ribosyltransferase; NAD+:poly(ADP-D-ribosyl)-acceptor ADP-D-ribosyl-transferase; not balanced as written (MI:C:-15/H:-19/N:-5/O:-13/P:-2|CI:2)
H+ + Nicotinamide => NAD
  NAD+-ADP-RIBOSYLTRANSFERASE-RXN.n, rxn38175; EC 2.4.2.30; KEGG R04176; MetaCyc NAD+-ADP-RIBOSYLTRANSFERASE-RXN; also called ADP-ribosyltransferase (polymerizing); NAD ADP-ribosyltransferase; NAD+ ADP-ribosyltransferase; NAD+:poly(ADP-D-ribosyl)-acceptor ADP-D-ribosyl-transferase; not balanced as written (MI:C:-15/H:-19/N:-5/O:-13/P:-2|CI:2); obsolete duplicate of rxn06612
NAD + L-Arginine <=> H+ + Nicotinamide + N(omega)-(ADP-D-ribosyl)-L-arginine
  NAD+:L-arginine ADP-D-ribosyltransferase, rxn00397; EC 2.4.2.31
NAD + L-Arginyl-protein <=> H+ + Nicotinamide + Protein-Nomega-(ADP-D-ribosyl)-L-arginine
  NAD+:protein-L-arginine ADP-D-ribosyltransferase, rxn14162; EC 2.4.2.31; KEGG R00555
L-Arginine + NAD-P-OR-NOP <=> Nicotinamide + CPD-557
  NAD+:protein-L-arginine ADP-D-ribosyltransferase, rxn17621; EC 2.4.2.31; MetaCyc 2.4.2.31-RXN; also called ADP-ribosyltransferase; ART; ART1; ART2; not balanced as written (MI:H:-1/O:-1/R:1)
NAD + Protein-L-Arginines <=> H+ + Nicotinamide + CPD-557
  unnamed reaction, rxn40846; EC 2.4.2.31; MetaCyc 2.4.2.31-RXN
UDP-xylose + Dolichyl phosphate <=> UDP + Dolichyl D-xylosyl phosphate
  UDP-D-xylose:dolichyl-phosphate D-xylosyltrtansferase, rxn06003; EC 2.4.2.32; KEGG R01472; Rhea 15361, 15362, 15363, 15364
UDP-xylose + DOLICHOLP <=> UDP + CPD-175
  UDP-D-xylose:dolichyl-phosphate D-xylosyltransferase, rxn17622; EC 2.4.2.32; MetaCyc 2.4.2.32-RXN; also called dolichyl-phosphate D-xylosyltransferase
Protein + Dolichyl D-xylosyl phosphate <=> H+ + Dolichyl phosphate + D-Xylosylprotein
  Dolichyl-D-xylosyl-phosphate:protein D-xylosyltransferase, rxn06363; EC 2.4.2.33
Dolichyl D-xylosyl phosphate + Protein serine <=> H+ + Dolichyl phosphate + D-Xylosylprotein
  Dolichyl-D-xylosyl-phosphate:protein D-xylosyltransferase, rxn11568; EC 2.4.2.33; KEGG R03356
General-Protein-Substrates + CPD-175 <=> D-Xylosylprotein + DOLICHOLP
  dolichyl-xylosyl-phosphate-protein xylosyltransferase, rxn17623; EC 2.4.2.33; MetaCyc 2.4.2.33-RXN; also called dolichyl-D-xylosyl-phosphate:protein D-xylosyltransferase; not balanced as written (MI:R:-2|CI:-2)
Protein-L-serines + CPD-175 <=> H+ + Core-Protein-L-Ser-Xyl + DOLICHOLP
  unnamed reaction, rxn48548; EC 2.4.2.33; MetaCyc 2.4.2.33-RXN
UDP-L-arabinose + Indole-3-acetyl-myo-inositol <=> UDP + H+ + Indol-3-ylacetyl-myo-inositol L-arabinoside
  UDP-L-arabinose:indol-3-ylacetyl-myo-inositol L-arabinosyltransferase, rxn03011; EC 2.4.2.34; dG'0 -1.3 +/- 0.5 kcal/mol (eQuilibrator); KEGG R04335; also called L-arabinosyltransferase; UDP-L-arabinose:indol-3-ylacetyl-myo-inositol
Indole-3-acetyl-myo-inositol + UDP-L-ARABINOSE <=> UDP + H+ + indole-3-yl-acetyl-myo-inositol 3-L-arabinoside
  UDP-L-arabinose:indol-3-ylacetyl-myo-inositol L-arabinosyltransferase, rxn17624; EC 2.4.2.34; dG'0 -1.5 +/- 0.5 kcal/mol (eQuilibrator); MetaCyc 2.4.2.34-RXN; also called UDP-L-arabinose:(indol-3-yl)acetyl-1D-myo-inositol L-arabinosyltransferase; UDP-L-arabinose:(indol-3-yl)acetyl-myo-inositol L-arabinosyltransferase; arabinosylindolylacetylinositol synthase; indolylacetylinositol arabinosyltransferase
UDP-L-arabinose + Indole-3-acetyl-myo-inositol <=> UDP + H+ + indole-3-yl-acetyl-myo-inositol 3-L-arabinoside
  unnamed reaction, rxn47784; EC 2.4.2.34; dG'0 -1.3 +/- 0.5 kcal/mol (eQuilibrator); MetaCyc 2.4.2.34-RXN
UDP-xylose + Rutin <=> UDP + H+ + Quercetin 3-(2G-xylosylrutinoside)
  UDP-D-xylose:flavonol-3-O-glycoside 2''-O-beta-D-xylosyltransferase, rxn04626; EC 2.4.2.35; dG'0 -2.3 +/- 0.5 kcal/mol (eQuilibrator); KEGG R06811
UDP-xylose + Isotrifoliin <=> UDP + H+ + Quercetin 3-O-[beta-D-xylosyl-(1->2)-beta-D-glucoside]
  UDP-D-xylose:flavonol-3-O-glycoside 2''-O-beta-D-xylosyltransferase, rxn04629; EC 2.4.2.35; dG'0 -3.9 +/- 0.6 kcal/mol (eQuilibrator); KEGG R06814
UDP-xylose + Flavonol 3-O-D-glycoside <=> UDP + H+ + Flavonol 3-O-D-xylosylglycoside
  UDP-D-xylose:flavonol-3-O-glycoside D-xylosyltransferase, rxn06353; EC 2.4.2.35; dG'0 -2.3 +/- 0.5 kcal/mol (eQuilibrator); KEGG R03268
UDP-xylose + Flavonol 3-O-D-galactoside <=> UDP + H+ + Flavonol 3-O-D-xylosylglycoside
  UDP-D-xylose:flavonol-3-O-glycoside D-xylosyltransferase, rxn15396; EC 2.4.2.35; dG'0 -2.3 +/- 0.5 kcal/mol (eQuilibrator); KEGG R03268
UDP-xylose + Flavonol-3-O-Glycosides <=> UDP + H+ + Flavonol-3-B-D-Xylosyl-12-B-D-Glycoside
  UDP-D-xylose:flavonol-3-O-glycoside 2''-O-beta-D-xylosyltransferase, rxn17625; EC 2.4.2.35; MetaCyc 2.4.2.35-RXN; also called flavonol-3-O-glycoside xylosyltransferase
NAD + Diphthamide <=> H+ + Nicotinamide + EF-2 N-(ADP-D-ribosyl)diphthamide
  NAD+:peptide-diphthamide N-(ADP-D-ribosyl)transferase, rxn06577; EC 2.4.2.36; KEGG R04074; not balanced as written (MI:+:-1/-:1)
NAD + DIPHTHAMIDE <=> H+ + Nicotinamide + CPD-12345
  NAD+-diphthamide ADP-ribosyltransferase, rxn21737; EC 2.4.2.36; MetaCyc RXN-11372; also called ADP-ribosyltransferase; NAD+:peptide-diphthamide N-(ADP-D-ribosyl)transferase; NAD-diphthamide ADP-ribosyltransferase; mono(ADPribosyl)transferase; not balanced as written (MI:+:-2/H:1|CI:1)
NAD + 2 Diphthamide <=> Nicotinamide + 2 EF-2 N-(ADP-D-ribosyl)diphthamide
  Mono(ADP-ribosyl)transferase, rxn27518; EC 2.4.2.36; also called ADP-ribosyltransferase; NAD(+)--diphthamide ADP-ribosyltransferase; not balanced as written (MI:+:-2/-:2/C:15/H:18/N:5/O:13/P:2|CI:-3)
NAD + DIPHTHAMIDE <=> H+ + Nicotinamide + CPD-12345
  RXN-11372.e, rxn38330; EC 2.4.2.36; MetaCyc RXN-11372; also called ADP-ribosyltransferase; NAD+-diphthamide ADP-ribosyltransferase; NAD+:peptide-diphthamide N-(ADP-D-ribosyl)transferase; NAD-diphthamide ADP-ribosyltransferase; not balanced as written (MI:+:-2/H:1|CI:1); obsolete duplicate of rxn21737
NAD + [Dinitrogen reductase] <=> H+ + Nicotinamide + ADP-D-ribosyl-[dinitrogen reductase]
  NAD+:[dinitrogen reductase](ADP-D-ribosyl)transferase, rxn06382; EC 2.4.2.37; KEGG R03447
NAD + Nitrogen-reductases <=> Nicotinamide + ADP-D-ribosyl-nitrogen-reductases
  NAD-azoferredoxin (ADPribose)transferase, rxn17626; EC 2.4.2.37; MetaCyc 2.4.2.37-RXN; also called NAD+-dinitrogen-reductase ADP-D-ribosyltransferase; NAD+:[dinitrogen reductase] (ADP-D-ribosyl)transferase; NAD-dinitrogen-reductase ADP-D-ribosyltransferase; not balanced as written (MI:C:6/H:13/N:4/O:1/R:1|CI:1)
NAD + Cytochrome-c-arginines <=> H+ + Nicotinamide + ADP-D-ribosyl-nitrogen-reductases
  unnamed reaction, rxn42259; EC 2.4.2.37; MetaCyc 2.4.2.37-RXN
UDP-xylose + GnGn-GP <=> UDP + 2 H+ + GnGnX-GP
  beta1,2-xylosyltransferase, rxn17627; EC 2.4.2.38; MetaCyc 2.4.2.38-RXN; also called glycoprotein 2-beta-D-xylosyltransferase; not balanced as written (MI:O:-1/R:2|CI:2)
UDP-xylose + GnGn-GP <=> UDP + 2 H+ + GnGnX-GP
  beta1,2-xylosyltransferase, rxn17628; EC 2.4.2.38; MetaCyc 2.4.2.38-RXN; also called glycoprotein 2-beta-D-xylosyltransferase; not balanced as written (MI:O:-1/R:2|CI:2); obsolete duplicate of rxn17627
UDP-xylose + (GlcNAc)4(Man)3(Asn)1 <=> UDP + (GlcNAc)4(Man)3(Xyl)1(Asn)1
  UDP-glucose:hydroquinone-O-b-D-glucosyltransferase, rxn31714; EC 2.4.2.38; KEGG R06016; not balanced as written (CPDFORMERROR)
UDP-xylose + 2-2-N-linked-Glycan <=> UDP + H+ + GnGnX-GP
  unnamed reaction, rxn41278; EC 2.4.2.38; MetaCyc 2.4.2.38-RXN
2 UDP-xylose + GXGG-Xyloglucans <=> 2 UDP + 2 H+ + Xyloglucans-Xylose
  xyloglucan 6-xylosyltransferase, rxn22881; EC 2.4.2.39; MetaCyc RXN-12415; also called UDP-D-xylose:xyloglucan 1,6-alpha-D-xylosyltransferase; UDP-D-xylose:xyloglucan 6-alpha-D-xylosyltransferase; uridine diphosphoxylose-xyloglucan 6alpha-xylosyltransferase; xyloglucan 6-alpha-D-xylosyltransferase
UDP-xylose + 1-4-beta-D-Glucan <=> UDP + GXGG-Xyloglucans
  xyloglucan 6-xylosyltransferase, rxn25585; EC 2.4.2.39; MetaCyc RXN-9461; also called UDP-D-xylose:xyloglucan 1,6-alpha-D-xylosyltransferase; UDP-D-xylose:xyloglucan 6-alpha-D-xylosyltransferase; uridine diphosphoxylose-xyloglucan 6alpha-xylosyltransferase; xyloglucan 6-alpha-D-xylosyltransferase; not balanced as written (MI:H:-1/O:2|CI:-1)
UDP-xylose + 1-4-beta-D-Glucan <=> UDP + GXGG-Xyloglucans
  xyloglucan 6-xylosyltransferase, rxn25586; EC 2.4.2.39; MetaCyc RXN-9461; also called UDP-D-xylose:xyloglucan 1,6-alpha-D-xylosyltransferase; UDP-D-xylose:xyloglucan 6-alpha-D-xylosyltransferase; uridine diphosphoxylose-xyloglucan 6alpha-xylosyltransferase; xyloglucan 6-alpha-D-xylosyltransferase; not balanced as written (MI:H:-1/O:2|CI:-1); obsolete duplicate of rxn25585
UDP-xylose + Xyloglucans <=> UDP + Xyloglucan-Xylosyl-Residue
  2.4.2.39-RXN.c, rxn27519; EC 2.4.2.39; not balanced as written (CPDFORMERROR)
UDP-xylose + Zeatin <=> UDP + H+ + O-beta-D-Xyloxylzeatin
  UDP-D-xylose:zeatin O-beta-D-xylosyltransferase, rxn01528; EC 2.4.2.40; dG'0 -3.8 +/- 0.5 kcal/mol (eQuilibrator); KEGG R02119; MetaCyc ZEATIN-O-BETA-D-XYLOSYLTRANSFERASE-RXN; also called uridine diphosphoxylose-zeatin xylosyltransferase; zeatin O-beta-D-xylosyltransferase; zeatin O-xylosyltransferase
UDP-xylose + 1-4-alpha-D-galacturonosyl <=> UDP + Xylogalacturonan
  XGA xylosyltransferase, rxn25681; EC 2.4.2.41; MetaCyc RXN-9589; also called UDP-D-xylose:xylogalacturonan beta-1,3-xylosyltransferase; xylogalacturonan beta-1,3-xylosyltransferase; xylogalacturonan xylosyltransferase; not balanced as written (MI:C:5/H:7/O:4|CI:-1)
UDP-xylose + 1-4-alpha-D-galacturonosyl <=> UDP + Xylogalacturonan
  XGA xylosyltransferase, rxn25682; EC 2.4.2.41; MetaCyc RXN-9589; also called UDP-D-xylose:xylogalacturonan beta-1,3-xylosyltransferase; xylogalacturonan beta-1,3-xylosyltransferase; xylogalacturonan xylosyltransferase; not balanced as written (MI:C:5/H:7/O:4|CI:-1); obsolete duplicate of rxn25681
UDP-xylose + Glc-EGF-like-domain <=> UDP + Xyl-Glc-EGF-like-domain
  UDP-D-xylose:beta-D-glucoside alpha-1,3-D-xylosyltransferase, rxn21569; EC 2.4.2.42; MetaCyc RXN-11242; also called beta-glucoside alpha-1,3-xylosyltransferase; not balanced as written (CPDFORMERROR)
UDP-xylose + Glc-EGF-like-domain <=> UDP
  unnamed reaction, rxn43609; EC 2.4.2.42; MetaCyc RXN-11242; not balanced as written (CPDFORMERROR)
Lipid IV(A) + Undecaprenyl phosphate alpha-L-Ara4N <=> di-trans,poly-cis-Undecaprenyl phosphate + Lipid IIA
  4-amino-4-deoxy-alpha-L-arabinopyranosyl ditrans,octacis-undecaprenyl phosphate:lipid IVA 4-amino-4-deoxy-beta-L-arabinopyranosyltransferase, rxn16615; EC 2.4.2.43; dG'0 1.4 +/- 0.0 kcal/mol (eQuilibrator); KEGG R09773; MetaCyc RXN-12366; also called 4-amino-4-deoxy-L-arabinose lipid A transferase; 4-amino-4-deoxy-alpha-L-2-aminoarabinopyranosyl ditrans,octacis-undecaprenyl phosphate:lipid IVA L-2-aminoarabinopyranosyltransferase; lipid IVA 4-amino-4-deoxy-L-arabinosyltransferase; polymyxin resistance protein PmrK, arnT (gene name)
kdo2-lipid iva + Undecaprenyl phosphate alpha-L-Ara4N <=> di-trans,poly-cis-Undecaprenyl phosphate + alpha-Kdo-(2->4)-alpha-Kdo-(2->6)-[4-P-L-Ara4N]-lipid IVA
  4-amino-4-deoxy-alpha-L-arabinopyranosyl ditrans,octacis-undecaprenyl phosphate:KDO2-lipid IVA 4-amino-4-deoxy-beta-L-arabinopyranosyltransferase, rxn16616; EC 2.4.2.43; dG'0 2.7 +/- 0.0 kcal/mol (eQuilibrator); KEGG R09774; MetaCyc RXN-12367; also called 4-amino-4-deoxy-L-arabinose lipid A transferase; 4-amino-4-deoxy-alpha-L-2-aminoarabinopyranosyl ditrans,octacis-undecaprenyl phosphate:lipid IVA L-2-aminoarabinopyranosyltransferase; lipid IVA 4-amino-4-deoxy-L-arabinosyltransferase; polymyxin resistance protein PmrK, arnT (gene name)
kdo2-lipid a + Undecaprenyl phosphate alpha-L-Ara4N <=> di-trans,poly-cis-Undecaprenyl phosphate + alpha-Kdo-(2->4)-alpha-Kdo-(2->6)-[4-P-L-Ara4N]-lipid A
  4-amino-4-deoxy-alpha-L-arabinopyranosyl ditrans,octacis-undecaprenyl phosphate:KDO2-lipid A 4-amino-4-deoxy-alpha-L-arabinopyranosyltransferase, rxn16623; EC 2.4.2.43; dG'0 2.7 +/- 0.0 kcal/mol (eQuilibrator); KEGG R09781
Lipid IV(A) + Undecaprenyl phosphate alpha-L-Ara4N <=> di-trans,poly-cis-Undecaprenyl phosphate + Lipid IIA
  undecaprenyl phosphate-alpha-L-Ara4N transferase, rxn22826; EC 2.4.2.43; dG'0 1.4 +/- 0.0 kcal/mol (eQuilibrator); KEGG R09773; MetaCyc RXN-12366; also called 4-amino-4-deoxy-L-arabinose lipid A transferase; 4-amino-4-deoxy-alpha-L-2-aminoarabinopyranosyl ditrans,octacis-undecaprenyl phosphate:lipid IVA L-2-aminoarabinopyranosyltransferase; 4-amino-4-deoxy-alpha-L-arabinopyranosyl ditrans,octacis-undecaprenyl phosphate:lipid IVA 4-amino-4-deoxy-beta-L-arabinopyranosyltransferase; lipid IVA 4-amino-4-deoxy-L-arabinosyltransferase; obsolete duplicate of rxn16615
kdo2-lipid iva + Undecaprenyl phosphate alpha-L-Ara4N <=> di-trans,poly-cis-Undecaprenyl phosphate + alpha-Kdo-(2->4)-alpha-Kdo-(2->6)-[4-P-L-Ara4N]-lipid IVA
  undecaprenyl phosphate-alpha-L-Ara4N transferase, rxn22827; EC 2.4.2.43; dG'0 2.7 +/- 0.0 kcal/mol (eQuilibrator); KEGG R09774; MetaCyc RXN-12367; also called 4-amino-4-deoxy-L-arabinose lipid A transferase; 4-amino-4-deoxy-alpha-L-2-aminoarabinopyranosyl ditrans,octacis-undecaprenyl phosphate:lipid IVA L-2-aminoarabinopyranosyltransferase; 4-amino-4-deoxy-alpha-L-arabinopyranosyl ditrans,octacis-undecaprenyl phosphate:KDO2-lipid IVA 4-amino-4-deoxy-beta-L-arabinopyranosyltransferase; lipid IVA 4-amino-4-deoxy-L-arabinosyltransferase; obsolete duplicate of rxn16616
2 di-trans,poly-cis-Undecaprenyl phosphate + 4'-alpha-L-Ara4N-alpha-Kdo-(2->4)-alpha-Kdo-(2->6)-[P4'-alpha-L-ara4N]-lipid A => kdo2-lipid a + 2 Undecaprenyl phosphate alpha-L-Ara4N
  undecaprenyl phosphate-alpha-L-Ara4N transferase, rxn25998; EC 2.4.2.43; MetaCyc RXN0-2001; also called 4-amino-4-deoxy-L-arabinose lipid A transferase; 4-amino-4-deoxy-alpha-L-2-aminoarabinopyranosyl ditrans,octacis-undecaprenyl phosphate:lipid IVA L-2-aminoarabinopyranosyltransferase; lipid IVA 4-amino-4-deoxy-L-arabinosyltransferase; polymyxin resistance protein PmrK, arnT (gene name); not balanced as written (MI:C:-5/H:-11/N:-1/O:-3|CI:-2)
2 di-trans,poly-cis-Undecaprenyl phosphate + 4'-alpha-L-Ara4N-alpha-Kdo-(2->4)-alpha-Kdo-(2->6)-[P4'-alpha-L-ara4N]-lipid A => kdo2-lipid a + 2 Undecaprenyl phosphate alpha-L-Ara4N
  undecaprenyl phosphate-alpha-L-Ara4N transferase, rxn25999; EC 2.4.2.43; MetaCyc RXN0-2001; also called 4-amino-4-deoxy-L-arabinose lipid A transferase; 4-amino-4-deoxy-alpha-L-2-aminoarabinopyranosyl ditrans,octacis-undecaprenyl phosphate:lipid IVA L-2-aminoarabinopyranosyltransferase; lipid IVA 4-amino-4-deoxy-L-arabinosyltransferase; polymyxin resistance protein PmrK, arnT (gene name); not balanced as written (MI:C:-5/H:-11/N:-1/O:-3|CI:-2); obsolete duplicate of rxn25998
kdo2-lipid a + Undecaprenyl phosphate alpha-L-Ara4N => di-trans,poly-cis-Undecaprenyl phosphate
  unnamed reaction, rxn40795; EC 2.4.2.43; MetaCyc RXN0-2001; not balanced as written (MI:C:-115/H:-207/N:-3/O:-42/P:-2|CI:4)
Phosphate + 5'-S-Methyl-5'-thioinosine <=> HYXN + methylthioribose-1-phosphate
  S-methyl-5'-thioinosine:phosphate S-methyl-5-thio-alpha-D-ribosyl-transferase, rxn16511; EC 2.4.2.44; dG'0 2.1 +/- 1.6 kcal/mol (dGPredictor); KEGG R09668; MetaCyc RXN-12241; Rhea 30643, 30644, 30645, 30646; also called MTI phosphorylase; MTIP; S-methyl-5'-thioinosine phosphorylase; methylthioinosine phosphorylase
3 decaprenylphosphoryl-beta-D-arabinofuranose + Acceptor + (Galf)30-Rha-GlcNAc-P-P-C50 <=> 4 H+ + 3 Decaprenol phosphate + (Araf)3(Galf)30-Rha-GlcNAc-P-P-C50 + Donor-H2
  unnamed reaction, rxn48553; EC 2.4.2.46; MetaCyc RXN-11091; not balanced as written (CPDFORMERROR)
3 Decaprenol phosphate + (Araf)64(Galf)30-Rha-GlcNAc-P-P-C50 => 3 decaprenylphosphoryl-beta-D-arabinofuranose + mycobacterial arabinogalactan containing linear arabinofuran
  RXN-11092.c, rxn21394; EC 2.4.2.47; MetaCyc RXN-11092; not balanced as written (MI:C:-120/H:-195/O:-96|CI:-3)
3 Decaprenol phosphate + (Araf)64(Galf)30-Rha-GlcNAc-P-P-C50 => 3 decaprenylphosphoryl-beta-D-arabinofuranose + mycobacterial arabinogalactan containing linear arabinofuran
  RXN-11092.p, rxn21395; EC 2.4.2.47; MetaCyc RXN-11092; not balanced as written (MI:C:-120/H:-195/O:-96|CI:-3); obsolete duplicate of rxn21394
UDP-xylose + Cyanidin 3-O-galactoside <=> UDP + H+ + Cyanidin 3-O-(beta-D-xylosyl-(1->2)-beta-D-galactoside)
  UDP-alpha-D-xylose:cyanidin-3-O-beta-D-galactoside 2''-O-xylosyltransferase, rxn40106; EC 2.4.2.50; dG'0 -2.3 +/- 0.5 kcal/mol (eQuilibrator); KEGG R10257
UDP-xylose + Cyanidin 3-O-galactoside <=> UDP + H+ + cyanidin 3-O-(beta-D-xylosyl-(1->2)-beta-D-galactoside)
  unnamed reaction, rxn44943; EC 2.4.2.50; dG'0 -2.3 +/- 0.5 kcal/mol (eQuilibrator); MetaCyc RXN-13974
UDP-xylose + Anthocyanidin 3-O-beta-D-glucoside <=> UDP + H+ + Anthocyanidin 3-O-beta-D-sambubioside
  UDP-alpha-D-xylose:anthocyanidin-3-O-beta-D-glucoside 2'''-O-xylosyltransferase, rxn40105; EC 2.4.2.51; KEGG R10256
UDP-xylose + Anthocyanidin-3-O-beta-D-glucosides <=> UDP + H+ + Anthocyanidin-3-O-sambubiosides
  unnamed reaction, rxn42017; EC 2.4.2.51; MetaCyc RXN-13975
ATP + Dephospho-CoA <=> Adenine + 2'-(5''-triphosphoribosyl)-3'-dephospho-CoA
  ATP:3'-dephospho-CoA 5-triphosphoribosyltransferase, rxn09320; EC 2.4.2.52, 2.7.8.25; KEGG R09675; MetaCyc 2.7.8.25-RXN; BiGG TPRDCOAS; Rhea 15117, 15118, 15119, 15120; also called 2'-(5''-triphosphoribosyl)-3-dephospho-CoA synthase; ATP:3'-dephospho-CoA 5-triphospho-alpha-D-ribosyltransferase; ATP:3-dephospho-CoA 5''-triphosphoribosyltransferase; ATP:dephospho-CoA 5'-triphosphoribosyl transferase
UDP-L-Ara4FN + di-trans,poly-cis-Undecaprenyl phosphate <=> UDP + Undecaprenyl phosphate alpha-L-Ara4FN
  undecaprenyl-phosphate 4-deoxy-4-formamido-L-arabinose transferase, rxn26064; EC 2.4.2.53, 2.7.8.30; KEGG R07661; MetaCyc RXN0-3521; Rhea 27722, 27723, 27724, 27725; also called Ara4FN transferase; UDP-4-amino-4-deoxy-alpha-L-arabinose:ditrans,octacis-undecaprenyl phosphate 4-amino-4-deoxy-alpha-L-arabinosyltransferase; UDP-4-amino-4-deoxy-alpha-L-arabinose:ditrans,polycis-undecaprenyl phosphate 4-amino-4-deoxy-alpha-L-arabinosyltransferase; polymyxin resistance protein PmrF
H+ + PRPP + 4-Hydroxybenzoate => CO2 + PPi + 4-(beta-D-ribofuranosyl)hydroxybenzene 5'-phosphate
  beta-ribofuranosylaminobenzene-5'-phosphate synthase, rxn42137; EC 2.4.2.54; MetaCyc RXN-8124; Rhea 48556, 48557, 48558, 48559
Phenol + Nicotinate ribonucleotide => H+ + Niacin + Phenyl 5-phospho-alpha-D-ribofuranoside
  nicotinate D-ribonucleotide:phenol phospho-D-ribosyltransferase, rxn40358; EC 2.4.2.55; KEGG R10608; MetaCyc RXN-14701; Rhea 38619, 38620, 38621, 38622
UDP-xylose + Kaempferol => UDP + H+ + Kaempferol 3-O-beta-D-xyloside
  UDP-alpha-D-xylose:kaempferol 3-O-D-xylosyltransferase, rxn40359; EC 2.4.2.56; dG'0 -19.2 +/- 0.5 kcal/mol (eQuilibrator); KEGG R10609; MetaCyc RXN-14702; Rhea 22244, 22245, 22246, 22247
Phosphate + CMP <=> Cytosine + Ribose 1,5-bisphosphate
  unnamed reaction, rxn40917; EC 2.4.2.57; dG'0 -1.6 +/- 0.7 kcal/mol (eQuilibrator); MetaCyc RXN-14699; Rhea 36987, 36988, 36989, 36990
UDP-L-arabinofuranose + Protein-hydroxyprolines <=> UDP + H+ + Proteins-hydroxyproline-arabinofuranoses
  unnamed reaction, rxn47059; EC 2.4.2.58; MetaCyc RXN-15011
NAD + Glycine + H2S => 3 H2O + H+ + Nicotinamide + 2-carboxylate-4-methyl-5-beta-(ethyl adenosine 5-diphosphate) thiazole
  unnamed reaction, rxn45535; EC 2.4.2.59; MetaCyc RXN-19351; Rhea 55704, 55705, 55706, 55707
NAD + Glycine + PROT-CYS <=> 3 H2O + 3 H+ + Nicotinamide + 2-carboxylate-4-methyl-5-beta-(ethyl adenosine 5-diphosphate) thiazole + Thyroglobulin-aminoacrylates
  thiazole synthase (eucaryotic), rxn47854; EC 2.4.2.60; MetaCyc RXNQT-4300